YNCF0009C (SGD:S000006731)
Organism: Saccharomyces cerevisiae S288C
Type: Gene Ontology causal activity model

Annotated activities:
- YNCF0009C acts in translational elongation [curator inference: PMID 9023104]
- YNCF0009C has triplet codon-amino acid adaptor activity [match to sequence model: PMID 9023104]
Other statements:
- YNCF0009C (located in cytosol) [curator inference: PMID 9023104]